Pathway figure: Protein-protein interaction network (STRING database) generated by combining all biomarkers of different omic types, reviewed earlier in the report
Paper: A Review and Meta-analysis of Omics Approaches to Study Preeclampsia. Paula A. Benny, et al. Placenta. ;92:17-27. PMC7306500, F2
Automatic matches of the figure's words to Homo sapiens gene names (unchecked): INVS, ADRA1D, MYCBP2, RDH13, CDX1, MUC21, WNT2, DBP, SLC2A6, SMS, PSMD8, PSMA1, COX17, NPVF, ATF3, PSMD1, HS3ST2, NFKB2, PRDX3, CYP11A1, PROX2, CAT, CRH, HSPE1, INHA, GCLM, FABP4, LMCD1, BRSK2, VIM, FSTL3, FGF14, TFRC, SERPINA1, HP, ATP2B1, PLCD3, APOC3, BHLHE40, PER3, PLAC1, TIMP3, SLC2A1, CSHL1, CD72, TTR, SIAE, ADAM12, AMBP, EPHX2, KRT13, CAPN2, MEST, ALCAM, DPP7, PAPPA2, TNFRSF14

Caption: Protein-protein interaction network (STRING database) generated by combining all biomarkers of different omic types, reviewed earlier in the report. The network is done using Cytoscape visualization. Four dominant sub-networks associated with preeclampsia are shown (blue, green, yellow, purple), each enriched with biological functions. Antioxidant pathway involving PRDX2, PRDX3, HSPE1, GCLM and SOD1 (green). Proteasome and cytokine signalling pathway involving PSMA1, PSMD8, NFKB1, NFKB2 (blue). Protein regulation and transport pathways involving C1s, TFRC, CXCL1, TTR, TIMP3 (yellow). Angiogenesis signalling pathway involving FLT1, PGF, FGF, ENG (purple). The other red targets are still associated with preeclampsia but not within the four dominant sub-networks.
